# UDPglucose:arylamine N-D-glucosyltransferase
KEGG reaction R01995

[Equation]
UDP-glucose + Lipopolysaccharide <=> UDP + alpha-D-Glucosyllipopolysaccharide

[Compounds]
* UDP (C00015, C9H14N2O12P2)
* UDP-glucose (C00029, C15H24N2O17P2)
* Lipopolysaccharide (C00338)
* alpha-D-Glucosyllipopolysaccharide (C04266)

[Substrate-product pairs]
* UDP / UDP-glucose (RC00005)

[Enzymes]
* lipopolysaccharide glucosyltransferase II (EC 2.4.1.73)
